steroid ester (Homo sapiens): relations recorded in HumanCyc
These relations were computed from reaction records, so a cited paper may support only one of the underlying steps.

steroid ester is produced from 1,2-diacyl-sn-glycero-3-phosphocholine(1+); sterol.
steroid ester is used to produce fatty acid; sterol.